Reaction: O2 + D-Glucono-1,5-lactone <-> H2O2 + 2-Dehydro-D-glucono-1,5-lactone (SABIO-RK)

Trametes ochracea: pyranose oxidase (EC 1.1.3.10), p2o (Q7ZA32). Source: Purification and characterization of pyranose oxidase from the white rot fungus Trametes multicolor (PMID 11472941).
  O2 + D-Glucono-1,5-lactone => H2O2 + 2-Dehydro-D-glucono-1,5-lactone; tissue mycelium; rate law Michaelis-Menten; recombinant; pH 6.5, 30 °C; Vmax 0.0001267 mol s^-1 g^-1, kcat/Km(D-Glucono-1,5-lactone) 910 M^-1 s^-1, kcat 34 s^-1, Km(D-Glucono-1,5-lactone) 0.038 M